Pathway figure: Model of GA-induced DELLA protein degradation and the regulation of PIF protein function
Paper: Plant ubiquitin-proteasome pathway and its role in gibberellin signaling. Feng Wang, et al. Cell Res. 2011 Sep;21(9):1286-1294. PMC3193469, F6
Possible Homo sapiens genes, matched automatically to the figure's text: SKP1, RBX1, CUL1

Caption: Model of GA-induced DELLA protein degradation and the regulation of PIF protein function. The formation of GA-GID1-DELLA complex in the presence of GA promotes the recruitment of DELLA by SCFSLY1/GID2 E3 complex. DELLA protein degradation releases growth-promoting transcription factors from sequestration, enabling previously inactive GA response genes to become activated.
